Elovl5 (Very long chain fatty acid elongase 5, Q920L7), Rattus norvegicus

Lipid metabolism enzyme curated in SwissLipids (SLP:000000452). Curated reactions: 3.

1. (9Z)-hexadecenoyl-CoA + malonyl-CoA + H+ => CO2 + CoA + 3-oxo-(11Z)-octadecenoyl-CoA (RHEA:39676)
2. malonyl-CoA + H+ + (6Z,9Z,12Z,15Z)-octadecatetraenoyl-CoA => CO2 + 3-oxo-(8Z,11Z,14Z,17Z)-eicosatetraenoyl-CoA + CoA (RHEA:35392)
3. (6Z,9Z,12Z)-octadecatrienoyl-CoA + H+ + malonyl-CoA => 3-oxo-(8Z,11Z,14Z)-eicosatrienoyl-CoA + CoA + CO2 (RHEA:35380)